Regulon: ArgR regulon
Organism: Nocardia farcinica IFM 10152
Source: RegPrecise 3
Regulator type: Transcription factor
Regulation mode: repressor (activator)
Size: 8 genes in 2 operons
Method: comparative genomics reconstruction; positions are relative to the first gene's start codon
Biological process: Arginine biosynthesis
Effector: Arginine
Regulator family: ArgR
Regulator locus tag: nfa19410
Regulog: ArgR - Nocardiaceae

Regulated operons:
Operon argG-argH
  Site: ATTGCATCATCGTGCATA at -149 (score 5.8)
  argG (nfa19620): Argininosuccinate synthase (EC 6.3.4.5)
  argH (nfa19630): Argininosuccinate lyase (EC 4.3.2.1)
Operon argC-argJ-argB-argD-argF-argR
  Site: CTTGCACAATCGTGCATA at -26 (score 5.8)
  argC (nfa19360): N-acetyl-gamma-glutamyl-phosphate reductase (EC 1.2.1.38)
  argJ (nfa19370): Glutamate N-acetyltransferase (EC 2.3.1.35) / N-acetylglutamate synthase (EC 2.3.1.1)
  argB (nfa19380): Acetylglutamate kinase (EC 2.7.2.8)
  argD (nfa19390): Acetylornithine aminotransferase (EC 2.6.1.11)
  argF (nfa19400): Ornithine carbamoyltransferase (EC 2.1.3.3)
  argR (nfa19410): Arginine metabolism transcriptional regulator ArgR, ArgR family
